Genome-scale metabolic model of Staphylococcus epidermidis ATCC 12228 (BioModels MODEL2012220002): sep00460
Organism: Staphylococcus epidermidis ATCC 12228
4 reactions and 3 genes.

1. L-asparaginase, EC 3.5.1.1, 3.5.1.38, 3.5.5.4
   L-Asparagine + H2O → L-Aspartate + Ammonium  (cytosol)
   Genes: NP_764722.1

2. Gamma glutamyltransferase, EC 3.4.19.-, 3.4.19.13
   Reduced glutathione + H2O → Cys-Gly + L-Glutamate  (extracellular space)
   Genes: NP_765644.1

3. Glycine hydroxymethyltransferase, reversible, EC 2.1.2.1
   L-Serine + 5,6,7,8-Tetrahydrofolate ⇌ Glycine + H2O + 5,10-Methylenetetrahydrofolate  (cytosol)
   Genes: NP_765265.1

4. Glutathione hydralase (periplasmic), EC 3.4.19.-, 3.4.19.13
   Reduced glutathione + H2O → Cys-Gly + L-Glutamate  (periplasm)
   Genes: NP_765644.1